UCP2: pathway-derived functional interactions
Reactome functional interaction network. Organism: Homo sapiens.

- UCP2 is acted on by [expression control] SPI1.